MNXR135446: reaction in the MetaNetX namespace

Reaction: phosphatidylethanolamine = 1,2-Diacyl-sn-glycerol
Not balanced or not checked.
Compounds:
- phosphatidylethanolamine (MNXM115; chebi:16038), C7H12NO8P*2, charge 0, SMILES [*]C(=O)OCC(COP(=O)(O)OCCN)OC([*])=O
- 1,2-Diacyl-sn-glycerol (MNXM738571; seedM:cpd11423), C5H6O5*2, charge 0, SMILES [*]C(=O)OCC(CO)OC([*])=O
EC numbers: 2.7.-.-

The same reaction in each source database:
- ModelSEED rxn06999: Phosphatidylethanolamine = 1,2-Diacyl-sn-glycerol
